# Toceranib (USAN)
KEGG drug D08503

## Properties
Formula: C22H25FN4O2
Exact mass: 396.1962
Mol weight: 396.46

## Efficacy
Antineoplastic (veterinary), Angiogenesis inhibitor, Receptor tyrosine kinase inhibitor

## Targets
KIT (CD117)
VEGFR2 (KDR)
PDGFR

## Pathways of the targets
MAPK signaling pathway (hsa04010)
PI3K-Akt signaling pathway (hsa04151)
VEGF signaling pathway (hsa04370)

## Interactions
Drug interaction

## Class
Antineoplastic
DG01918  Tyrosine kinase inhibitor
DG01917  Receptor tyrosine kinase inhibitor

## Classification
Drug groups > Antineoplastic > DG01918  Tyrosine kinase inhibitor > DG01917  Receptor tyrosine kinase inhibitor > DG01363  Toceranib
Target-based classification of drugs > Protein kinases > Receptor tyrosine kinases (RTK) > PDGFR family > PDGFR
Target-based classification of drugs > Protein kinases > Receptor tyrosine kinases (RTK) > PDGFR family > KIT (CD117)
Target-based classification of drugs > Protein kinases > Receptor tyrosine kinases (RTK) > VEGFR family > VEGFR2 (KDR)

## Comment
Treatment of mast cell tumors in dogs
Chemical structure group: DG01363

## Cross-references
CAS: 356068-94-5
PubChem: 96025188
PDB-CCD: BWC[PDBj]
LigandBox: D08503
